chlorophyll a biosynthesis I

Organisms with evidence: Arabidopsis thaliana, Chlorobaculum tepidum, Avena sativa
Source: MetaCyc

Steps:
1. 3,8-divinyl chlorophyllide a + NADPH + H+ => chlorophyllide a + NADP+ (EC 1.3.1.75; RXN-5286)
   enzyme: 3,8-divinyl-chlorophyllide 8-vinyl reductase [Arabidopsis thaliana], encoded by DVR (At5g18660)
   enzyme: 3,8-divinyl chlorophyllide a 8-vinyl-reductase (NADPH) [Chlorobaculum tepidum], encoded by bciA (Q8KDI7); cofactors: Mg2+
2. chlorophyllide a + phytyl diphosphate + H+ <=> chlorophyll a + diphosphate (EC 2.5.1.62; RXN1F-66)
   enzyme: chlorophyll synthetase [Avena sativa], encoded by CHLG (Q9M3W5)
   enzyme: chlorophyllide-a:phytyl-diphosphate phytyltransferase [Arabidopsis thaliana], encoded by CHLG (At3g51820)

Genes (3): DVR, bciA, CHLG

Identifier: PWY-5086
Pathway class: Chlorophyll a Biosynthesis
Linked pathways: chlorophyll a -> chlorophyll a degradation I; chlorophyllide a -> 3,8-divinyl-chlorophyllide a biosynthesis I (aerobic, light-dependent)
Expected taxonomic range: Rhodophyta; Cyanobacteriota; Euglenozoa; Viridiplantae
Key reactions: chlorophyllide-a:phytyl-diphosphate phytyltransferase; 3,8-divinyl-chlorophyllide 8-vinyl reductase
